NMDA receptor_2A
Type: complex
Organism: Homo sapiens
Identifier: SIGNOR-C347
Members: GRIN1, GRIN2A

Targets:
NMDA receptor_2A (complex) up-regulates Excitatory_synaptic_transmission (phenotype) (indirect). PMID 24564659
NMDA receptor_2A (complex) up-regulates the activity of CAMK2A by binding. PMID 11052931
NMDA receptor_2A (complex) up-regulates the activity of DLG4 by binding. PMID 11052931
NMDA receptor_2A (complex) up-regulates the quantity of CTTN by relocalization. PMID 14684878
NMDA receptor_2A (complex) up-regulates the quantity of calcium(2+) (small molecule) by relocalization. PMID 30037851